# RAD50-BRCA1 complex

Organism: Homo sapiens

## Subunits
Breast cancer type 1 susceptibility protein (BRCA1, UniProt P38398), EC 6.3.2.-. E3 ubiquitin-protein ligase that specifically mediates the formation of 'Lys-6'-linked polyubiquitin chains and plays a central role in DNA repair by facilitating cellular responses to DNA damage. It is unclear whether it also mediates the formation of other types of polyubiquitin chains. The E3 ubiquitin-protein ligase activity is required for its tumor suppressor function. The BRCA1-BARD1 heterodimer coordinates a diverse range of cellular pathways such as DNA damage repair, ubiquitination and transcriptional regulation to maintain genomic stability. Regulates centrosomal microtubule nucleation. Required for normal cell cycle progression from G2 to mitosis. Required for appropriate cell cycle arrests after ionizing irradiation in both the S-phase and the G2 phase of the cell cycle. Involved in transcriptional regulation of P21 in response to DNA damage. Required for FANCD2 targeting to sites of DNA damage. May function as a transcriptional regulator. Inhibits lipid synthesis by binding to inactive phosphorylated ACACA and preventing its dephosphorylation. Contributes to homologous recombination repair (HRR) via its direct interaction with PALB2, fine-tunes recombinational repair partly through its modulatory role in the PALB2-dependent loading of BRCA2-RAD51 repair machinery at DNA breaks. Component of the BRCA1-RBBP8 complex which regulates CHEK1 activation and controls cell cycle G2/M checkpoints on DNA damage via BRCA1-mediated ubiquitination of RBBP8.
DNA repair protein RAD50 (RAD50, UniProt Q92878), EC 3.6.-.-. Component of the MRN complex, which plays a central role in double-strand break (DSB) repair, DNA recombination, maintenance of telomere integrity and meiosis. The complex possesses single-strand endonuclease activity and double-strand-specific 3'-5' exonuclease activity, which are provided by MRE11A. RAD50 may be required to bind DNA ends and hold them in close proximity. This could facilitate searches for short or long regions of sequence homology in the recombining DNA templates, and may also stimulate the activity of DNA ligases and/or restrict the nuclease activity of MRE11A to prevent nucleolytic degradation past a given point. The complex may also be required for DNA damage signaling via activation of the ATM kinase. In telomeres the MRN complex may modulate t-loop formation.